Organism: Homo sapiens
Assembly: Homotetramer

Components:
LDHA (L-lactate dehydrogenase A chain, UniProt P00338), 4 copies

Disease: Glycogen storage disease due to lactate dehydrogenase deficiency [MONDO:0016527]: an inherited metabolic disorder characterized either by defects in glycogen synthesis or defects in the breaking down of glycogen. It results either in the creation of abnormal forms of glycogen or accumulation of glycogen in the tissues.
EC: 1.1.1.27
Rhea reactions: RHEA:23444
Reactome: R-HSA-70508
PDB structures: 6bb3, 4m49, 6bb2, 4ojn, 6zzr, 6mv8, 6bb1, 4qt0, 7m2n, 4okn, 5w8h, 6sbv, 5w8i, 6sbu, 6bag, 6q13, 5zjd, 5w8l, 6bad, 4qsm, 5w8j, 5w8k, 5ixy, 8fw6, 6bb0, 1i10, 4zvv, 4rls, 4r68, 4r69, 5ixs, 6q0d, 4l4r, 4l4s, 9bk2, 4jnk, 4ajp, 9bk3, 6baz, 4qo7, 6bax, 4qo8, 5zje, 6mva, 5zjf
Evidence: physical interaction evidence used in manual assertion (ECO:0000353); wwpdb:4l4r
References: PMID 24816116, PMID 15117937, PMID 33505966, PMID 31146503

Complex: L-lactate dehydrogenase A complex
Complex Portal accession: CPX-6573
Also called: LHD-A4 complex; LHD-M complex; LHD-5 complex; L-lactate dehydrogenase complex, muscle-type

Catalyzes the NAD(H)-dependent interconversion of lactate and pyruvate. Mainly expressed in skeletal muscles and preferentially converts pyruvate to lactate.

Gene Ontology: L-lactate dehydrogenase activity (GO:0004459); lactate metabolic process (GO:0006089); oxidoreductase complex (GO:1990204)